PDX3 (SGD:S000000239)
GO-CAM causal activity model. Organism: Saccharomyces cerevisiae S288C.

Annotated activities:
- PDX3 has FMN binding [PMID 26327315]
- PDX3 acts in pyridoxal 5'-phosphate salvage [PMID 7896706]
- PDX3 has pyridoxamine phosphate oxidase activity [PMID 7896706]
Other statements:
- PDX3 (located in mitochondrial intermembrane space) [PMID 22984289]